A biochemical reaction

Equation
dGTP + Thioredoxin disulfide + H2O <=> GTP + Thioredoxin

Compounds
* H2O (C00001, H2O)
* GTP (C00044, C10H16N5O14P3)
* dGTP (C00286, C10H16N5O13P3)
* Thioredoxin (C00342, C10H14N4O4S2R4)
* Thioredoxin disulfide (C00343, C10H12N4O4S2R4)

Substrate-product pairs
* Thioredoxin / Thioredoxin disulfide (RC00013)
* GTP / dGTP (RC00613)

Pathways
* Purine metabolism (map00230)
* Metabolic pathways (map01100)
* Nucleotide metabolism (map01232)

Name of this reaction: 2'-deoxyguanosine 5'-triphosphate:oxydized-thioredoxin 2'-oxidoreductase
KEGG reaction R02020

Enzymes
* ribonucleoside-triphosphate reductase (thioredoxin) (EC 1.17.4.2)

Orthologs
* ribonucleotide reductase, class II (nrdJ, K00524)
* ribonucleoside-triphosphate reductase (thioredoxin) (rtpR, K00527)
